One subsystem of iECABU_c1320, a genome-scale metabolic model of Escherichia coli ABU 83972: 1 reaction and 1 gene.

1. Salicylate synthase, EC 4.2.99.21
   Isochorismate -> Pyruvate + Salicylate  (cytosol)
   Genes: ybtS [ECABU_c22360]

Subsystem: siderophore biosynthesis